trimethylarsine
Rattus norvegicus, Comparative Toxicogenomics Database, MeSH C009572

Interactions in context:
- Glutathione affects the reaction [AS3MT protein results in increased chemical synthesis of trimethylarsine] (PMID 15606138)
